Prkab2, protein kinase, AMP-activated, beta 2 non-catalytic subunit (Rattus norvegicus)

Lipid-related gene in the LIPID MAPS Proteome Database (LMP012711). Gene ID 64562. UniProt Q9QZH4.

Map Location: 2q34
Summary: a component of the AMPK alpha2beta2gamma1 complex which phosphorylates glycogen synthase [RGD, Feb 2006]
Function: Non-catalytic subunit of AMP-activated protein kinase (AMPK), an energy sensor protein kinase that plays a key role in regulating cellular energy metabolism. In response to reduction of intracellular ATP levels, AMPK activates energy-producing pathways and inhibits energy-consuming processes: inhibits protein, carbohydrate and lipid biosynthesis, as well as cell growth and proliferation. AMPK acts via direct phosphorylation of metabolic enzymes, and by longer-term effects via phosphorylation of transcription regulators. Also acts as a regulator of cellular polarity by remodeling the actin cytoskeleton; probably by indirectly activating myosin. Beta non-catalytic subunit acts as a scaffold on which the AMPK complex assembles, via its C-terminus that bridges alpha (PRKAA1 or PRKAA2) and gamma subunits (PRKAG1, PRKAG2 or PRKAG3) (By similarity)
Ptm: Phosphorylated when associated with the catalytic subunit (PRKAA1 or PRKAA2). Phosphorylated by ULK1 and ULK2; leading to negatively regulate AMPK activity and suggesting the existence of a regulatory feedback loop between ULK1, ULK2 and AMPK
Similarity: Belongs to the 5'-AMP-activated protein kinase beta subunit family
Subunit: AMPK is a heterotrimer of an alpha catalytic subunit (PRKAA1 or PRKAA2), a beta (PRKAB1 or PRKAB2) and a gamma non- catalytic subunits (PRKAG1, PRKAG2 or PRKAG3)
KEGG pathways: Adipocytokine signaling pathway; AMPK signaling pathway; Circadian rhythm; FoxO signaling pathway; Hypertrophic cardiomyopathy (HCM); Insulin signaling pathway; Non-alcoholic fatty liver disease (NAFLD); Oxytocin signaling pathway
Reactome pathways: Activation of PPARGC1A (PGC-1alpha) by phosphorylation; AMPK inhibits chREBP transcriptional activation activity; Energy dependent regulation of mTOR by LKB1-AMPK; Fatty acid, triacylglycerol, and ketone body metabolism; IGF1R signaling cascade; Import of palmitoyl-CoA into the mitochondrial matrix; Insulin receptor signalling cascade; Integration of energy metabolism; IRS-mediated signalling; IRS-related events; IRS-related events triggered by IGF1R; Membrane Trafficking; Metabolism; Metabolism of lipids and lipoproteins; Mitochondrial biogenesis; mTOR signalling; Organelle biogenesis and maintenance; PI3K Cascade; PKB-mediated events; Regulation of AMPK activity via LKB1; Regulation of Rheb GTPase activity by AMPK; Signaling by Insulin receptor; Signaling by Type 1 Insulin-like Growth Factor 1 Receptor (IGF1R); Signal Transduction; Translocation of GLUT4 to the plasma membrane
GO function: protein kinase binding (IPI)
GO process: fatty acid biosynthetic process (IEA); protein phosphorylation (ISS)
GO component: AMP-activated protein kinase complex (IDA); apical plasma membrane (IDA); cAMP-dependent protein kinase complex (IDA); cytoplasm (IDA); nucleoplasm (TAS)
Domains: Association with the SNF1 complex (ASC) domain; Immunoglobulin E-set